Reaction: 3 Fe(II)-[cytochrome c] + nitric oxide + NH4(+) = 3 Fe(III)-[cytochrome c] + hydrazine + H2O
Not balanced or not checked.

The same reaction in each source database:
- Rhea: hydrazine + 3 Fe(III)-[cytochrome c] + H2O = nitric oxide + 3 Fe(II)-[cytochrome c] + NH4(+) + 2 H(+)

Names: hydrazine synthase
EC numbers: 1.7.2.7 (hydrazine synthase)
Source identifiers: Rhea 49816
MetaNetX MNXR169399
